Caption: Schematic outline of cybrid cell model generation. The creation of cybrid cells involves the collection of cells devoid of nuclear DNA either by enucleation of the mitochondria donor cells (cytoplasts) or by the collection of platelets from blood. Cells providing the nuclear genome for the resulting cybrids are obtained by ridding cells of mtDNA through chemical (e.g., Ethidium Bromide) or genetic (e.g., mitochondria-targeted restriction enzymes or base excision repair pathway enzymes) means. Selection of resulting mtDNA-depleted Rho0 cells can be performed based on their auxotrophy for uridine and pyruvate. Finally, cybrid cells are created by polyethylene glycol (PEG)-mediated cytoplasmic fusion of mitochondria-donor cytoplasts or platelets with nuclear-donor Rho0 cells and positively selected against uridine and pyruvate auxotrophy
Paper: A genome on shaky ground: exploring the impact of mitochondrial DNA integrity on Parkinson’s disease by highlighting the use of cybrid models. Martin Lang, et al. Cell Mol Life Sci. 2022;79(5):283. PMC9072496, F1
Pathway figure: Genome on shaky ground: exploring the impact of mitochondrial DNA integrity on Parkinson’s disease by highlighting the use of cybrid models
